membrane fusion protein, multidrug efflux system
KEGG ortholog K19586
Symbol: oqxA

## Functional classification
- KEGG Orthology (KO) > Brite Hierarchies > Protein families: signaling and cellular processes > Transporters
- Transporters > Other transporters > Accessory factors involved in transport

## Cross-references
- COG: COG0845
- TC: 8.A.1 2.A.6.2.47

## References
- Veleba M et al. Characterization of RarA, a novel AraC family multidrug resistance regulator in Klebsiella pneumoniae. Antimicrob Agents Chemother 56:4450-8 (2012) PMID:22644028
- Bialek-Davenet S et al. Differential contribution of AcrAB and OqxAB efflux pumps to multidrug resistance and virulence in Klebsiella pneumoniae. J Antimicrob Chemother 70:81-8 (2015) PMID:25193085
